GCNT4: pathway-derived functional interactions
Reactome functional interaction network. Organism: Homo sapiens.

- GCNT4 acts on [catalysis] MUC1, MUC12, MUC13, MUC15, MUC16, MUC17, MUC19, MUC2, MUC20, MUC21, MUC3A, MUC3B, MUC4, MUC5AC, MUC5B, MUC6, MUC7, MUCL1.